Toxicity of botulinum toxin type B (botB)

Organism: Homo sapiens
Source: Reactome R-HSA-5250958

Botulinum toxin type B (botB, also known as BoNT/B), a disulfide-bonded heavy chain (HC) - light chain (LC) heterodimer, enters the gut typically as a result of consuming contaminated food (Hatheway 1995), as a complex with nontoxic nonhemagglutinin protein (NTNHA, encoded by the C. botulinum ntnha gene) and multiple copies of three hemagglutinin proteins (HA, encoded by the C. botulinum ha17, ha34, and ha70 genes) (Amatsu et al. 2013). The complex protects the toxin from degradation in the gut and mediates its association with the gut epithelium and transcytosis to enter the circulation (Fujinaga et al. 2013). Circulating toxin molecules associate with gangliosides and synaptotagmin (SYT) proteins exposed by exocytosis at a synapse of a target neuron (Dong et al. 2003; Yowler & Schengrund 2004). Vesicle recycling brings the toxin into the neuron where the vesicle is acidified (Sudhoff 2004). The lowered pH induces a conformational change in the toxin: its HC forms a passage in the vesicle membrane through which its LC is extruded into the neuronal cytosol. Tthe HC - LC disulfide bond is reduced (Montal 2010). The LC then catalyzes the cleavage of vesicle-associated membrane protein 2 (VAMP2) on the cytosolic face of synaptic vesicle membranes (Foran et al. 1994; Schiavo et al. 1992), thereby inhibiting synaptic vesicle fusion with the plasma membrane and exocytosis.
Evidence (PubMed): 20233039, 23239348, 15217342, 1331807, 24165130, 7803399, 15514477, 8542759, 14504267

Parent pathway: Clostridium neurotoxicity

Steps in order:

Reaction 1: Transcytosis and dissociation of botB:NTNHA:HA
Equation: BoNT/B:NTNHA:HA → 3 ha70 + ntnha + botB HC:LC dimer + 3 ha17 + 6 HA1 (HA-33)
Takes place in: extracellular region
The bacterial botB:NTNHA:HA (BoNT/B:NTNHA:HA) complex,, consisting of a Botulinum toxin type B (botB) disulfide bonded heavy chain (HC) - light chain (LC) dimer associated with nontoxic nonhemagglutinin protein (NTNHA), three molecules of hemagglutinin (ha) 17, six of ha33, and three of ha70 (Amatsu et al. 2013), associates with the plasma membrane of a human cell (in vivo, the apical surface of a gut epithelial cell) and undergoes transcytosis. While the molecular details of transcytosis remain to be established definitively, the process enables the toxin heterodimer to cross the epithelial cell layer and enter the circulation (Fujinaga et al. 2013; Simpson 2004).
Where:
  BoNT/B:NTNHA:HA = complex of 3 ha70, ntnha, botB HC:LC dimer, 3 ha17, 6 HA1 (HA-33)
  botB HC:LC dimer = complex of botB HC disulfide bonded, BoNT Light chain Type B
  botB HC disulfide bonded: with L-cystine (cross-link) at 446
  BoNT Light chain Type B = complex of Zn2+, botB LC disulfide bonded
  botB LC disulfide bonded: with L-cystine (cross-link) at 437
Evidence (PubMed): 23239348, 24165130, 14744243
Followed by: step 2

Reaction 2: botB HC:LC binds SYT1 or 2 and GT1b on the target cell surface
Equation: botB HC:LC dimer [extracellular region] + SYT1,2 [plasma membrane] + GT1b ganglioside [plasma membrane] → botB HC:LC dimer:SYT:GT1b [plasma membrane]
The Botulinum toxin type B disulfide-bonded heavy chain - light chain dimer (botB HC:LC, encoded by the C. botulinum botB gene) (Swaminathan & Eswaramoorthy 2000) binds ganglioside GT1b and syntagmin 1 or 2 (SYT1 or 2) on the plasma membrane of a human target cell. In vivo, this process specifically targets synapses at neuromuscular junctions, where toxin association with ganglioside may position it to bind efficiently to SYT1 or 2 when those proteins are exposed at the cell surface by exocytosis (Dong et al. 2003). In vitro, botB HC:LC can bind gangliosides in addition to GT1b but with lower affinity (Kozaki et al. 1998). Only GT1b binding is annotated here.
Where:
  SYT1,2 = any of SYT1, SYT2
  GT1b ganglioside = ganglioside GT1b
  botB HC:LC dimer:SYT:GT1b = complex of botB HC:LC dimer, SYT1,2, GT1b ganglioside
Evidence (PubMed): 9712688, 10932256, 14504267
Followed by: step 3

Reaction 3: botB:SYT:GT1b internalized from target cell plasma membrane to synaptic vesicle membrane
Equation: botB HC:LC dimer:SYT:GT1b [plasma membrane] → botB HC:LC:SYT:GT1b [synaptic vesicle membrane]
Synaptic vesicles re-form rapidly after exocytosis, carrying vesicle membrane proteins that had been exposed on the cell surface by exocytosis back into the cell (Sudhoff 2004). The botulinum toxin type B disulfide bonded heavy chain - light chain heterodimer (botB HC:LC dimer) bound to ganglioside GT1b and syntagmin 1 or 2 (SYT) is inferred to be taken up as well, delivering it to the re-formed synaptic vesicle.
Where:
  botB HC:LC:SYT:GT1b = complex of botB HC:LC dimer, GT1b ganglioside, SYT1,2
Evidence (PubMed): 15217342
Followed by: step 4

Reaction 4: botB HC transports botB LC from target cell synaptic vesicle membrane into cytosol
Equation: botB HC:LC:SYT:GT1b [synaptic vesicle membrane] → botB LC:Zn2+ [cytosol] + botB HC [synaptic vesicle membrane] + GT1b ganglioside [synaptic vesicle membrane] + SYT1,2 [synaptic vesicle membrane]
Enzyme or catalyst: botB HC:LC:SYT:GT1b [synaptic vesicle membrane], transmembrane protein transporter activity (active unit: botB HC disulfide bonded)
Activators (+): H+ [synaptic vesicle lumen]
By analogy to the process described for botulinum toxin type A (Koriazova and Montal 2003; Montal 2010), acidification, a normal step in synaptic vesicle recycling, is inferred to cause a conformational change in the botulinum toxin type B disulfide bonded heavy chain - light chain dimer (botB HC:LC) it contains, allowing the HC part of the toxin to function as a channel through which its LC part is extruded into the neuronal cytosol. The HC - LC disulfide bond is cleaved. Recent studies in vitro suggest that GT1b ganglioside associated with the toxin may play a role in this process (Sun et al. 2011, 2012).
Where:
  botB LC:Zn2+ = complex of botB LC, Zn2+
Evidence (PubMed): 20233039, 12459720, 21925111, 22720883
Followed by: step 5

Reaction 5: botB LC cleaves target cell VAMP2
Equation: VAMP2 [synaptic vesicle membrane] → VAMP2(2-76) [cytosol] + VAMP2(77-116) [synaptic vesicle membrane]
Enzyme or catalyst: botB LC:Zn2+ [cytosol], metalloendopeptidase activity (EC 3.4.24.-)
Botulinum toxin type B light chain (botB LC), in the cytosol of a target cell, catalyzes the removal of an aminoterminal peptide from vesicle-associated membrane protein 2 (VAMP2). botB LC is a zinc metalloprotease (Foran et al. 1994; Schiavo et al. 1992). VAMP2 is associated with the cytosolic face of the target cell synaptic vesicle and is required for vesicle docking and exocytosis. Its cleavage by botulinum toxin blocks synaptic vesicle fusion with the plasma membrane and neurotransmitter release and in vivo leads to a long lasting flaccid paralysis (Sudhof et al, 1993; Sudhof 2004).
Evidence (PubMed): 8402889, 15217342, 1331807, 7803399

Genes (3): SYT1, SYT2, VAMP2
Clostridium botulinum genes: HA-33, botB, ha17, ha70, ntnha